X-linked inhibitor of apoptosis
Class: protein
Family: Inhibitors of apoptosis (IAP) protein family
Genes: human XIAP; mouse Xiap; rat Xiap

Ligands:
- AZD5582 (antagonist; pIC50 7.8; human; PMID 24320998)
- GDC-0152 (antagonist; pKi 7.6; human; PMID 22413863)
- SM-337 (antagonist; pKi 7.6; human; PMID 19049347)
- birinapant (antagonist; pKd 7.3; human; PMID 23225169)
- xevinapant (antagonist; pKi 7.2; human; PMID 21443232)
- BV-6 (inhibitor, inhibition, selective; pKd 8.9; human; PMID 18022362)
- LCL161 (inhibitor, inhibition, family selective; pIC50 7.5; human; PMID 24083782)
- SM-122 (inhibitor, inhibition; pKi 7.6; human; PMID 19049347)
- tolinapant (inhibitor, inhibition; pIC50 8.6; human; PMID 30091600)
- compound 20 [PMID: 34432979] (binding; pIC50 7.4; human; PMID 34432979)